Reaction: NAD+ + (15S)-15-Hydroxy-5,8,11-cis-13-trans-eicosatetraenoate <-> NADH + H+ + 15-Oxo-5,8,11-cis-13-trans-eicosatetraenoate (SABIO-RK)